Tetrahydrofolate interconversion in Bacillus mycoides (strain KBAB4) (Bacillus weihenstephanensis)

Class: One-carbon metabolism

Member: Bifunctional protein FolD, gene folD (BcerKBAB4_4033), UniProt A9VGW3, EC 1.5.1.5, 3.5.4.9
  (6R)-5,10-methylene-5,6,7,8-tetrahydrofolate + NADP(+) = (6R)-5,10-methenyltetrahydrofolate + NADPH [RHEA:22812]
  (6R)-5,10-methenyltetrahydrofolate + H2O = (6R)-10-formyltetrahydrofolate + H(+) [RHEA:23700]
  Evidence for the pathway: by sequence model
Member: Serine hydroxymethyltransferase, gene glyA (BcerKBAB4_5114), UniProt A9VSB4, EC 2.1.2.1
  (6R)-5,10-methylene-5,6,7,8-tetrahydrofolate + glycine + H2O = (6S)-5,6,7,8-tetrahydrofolate + L-serine [RHEA:15481]
  Cofactors: pyridoxal 5'-phosphate
  Location: Cytoplasm
  Function: Catalyzes the reversible interconversion of serine and glycine with tetrahydrofolate (THF) serving as the one-carbon carrier. This reaction serves as the major source of one-carbon groups required for the biosynthesis of purines, thymidylate, methionine, and other important biomolecules. Also exhibits THF-independent aldolase activity toward beta-hydroxyamino acids, producing glycine and aldehydes, via a retro-aldol mechanism.
  Evidence for the pathway: by sequence model
